4-hydroxy-tetrahydrodipicolinate synthase (Dihydrodipicolinate synthase, dapA, UniProt P0A6L2)

Organism: Escherichia coli K-12
EC: 4.3.3.7
Copies in the complex: 4

Function:
Involved in catalytic activity. L-aspartate 4-semialdehyde + pyruvate = dihydrodipicolinate + 2 H(2)O.

Reactions catalysed:
L-aspartic 4-semialdehyde + Pyruvic acid => Hydrogen Ion + Water + (2S,4S)-4-hydroxy-2,3,4,5-tetrahydrodipicolinate
L-Aspartate-semialdehyde + Pyruvic acid <=> 2 Water + L-2,3-Dihydrodipicolinate

Regulation:
L-Lysine inhibits (-) 4-hydroxy-tetrahydrodipicolinate synthase